A drug

Properties:
- Formula: C22H22N6O3
- Exact mass: 418.1753
- Mol weight: 418.45

Efficacy:
- Antineoplastic, Receptor tyrosine kinase inhibitor

Diseases:
- Cholangiocarcinoma (FGFR2 gene fusion)

Targets:
- FGFR2* (CD332) [HSA_VAR:2263v2]

Pathways of the targets:
- EGFR tyrosine kinase inhibitor resistance (hsa01521)
- MAPK signaling pathway (hsa04010)
- Pathways in cancer (hsa05200)

Class:
- Antineoplastic
- DG01918  Tyrosine kinase inhibitor
- DG01917  Receptor tyrosine kinase inhibitor
- DG03208  FGFR inhibitor

Name of this drug: Futibatinib (JAN/USAN/INN)
KEGG drug D11725
Also called: Lytgobi (TN)

Classification:
- Anatomical Therapeutic Chemical (ATC) classification > L ANTINEOPLASTIC AND IMMUNOMODULATING AGENTS > L01 ANTINEOPLASTIC AGENTS > L01E PROTEIN KINASE INHIBITORS > L01EN Fibroblast growth factor receptor (FGFR) tyrosine kinase inhibitors > L01EN04 Futibatinib
- USP drug classification > Antineoplastics > Molecular Target Inhibitors > Fibroblast Growth Factor Receptor (FGFR) Inhibitors > Futibatinib
- Therapeutic category of drugs in Japan > 4  Agents affecting cellular function > 42  Antineoplastics > 429  Miscellaneous > 4291  Other Antitumors
- Drug groups > Antineoplastic > DG01918  Tyrosine kinase inhibitor > DG01917  Receptor tyrosine kinase inhibitor > DG03208  FGFR inhibitor
- Target-based classification of drugs > Protein kinases > Receptor tyrosine kinases (RTK) > FGFR family > FGFR2* (CD332) [HSA_VAR:2263v2]
- New drug approvals in the USA [br08319.html] > New molecular entities and new therapeutic biological products
- New drug approvals in Europe [br08329.html] > European public assessment reports (EPAR) authorised medicine
- New drug approvals in Japan [br08318.html] > Drugs with new active ingredients
- New drug approvals in the USA, Europe and Japan [br08328.html] > Approval dates by FDA, EMA and PMDA
- Pharmacogenomic biomarkers [br08341.html] > Somatic variations in targeted cancer therapies

Comment:
- Treatment of advanced solid tumors
- Therapeutic category: 4291
- ATC code: L01EN04
- Product: D11725<JP/US>

Cross-references:
- CAS: 1448169-71-8
- PubChem: 405226591
- PDB-CCD: TZ0[PDBj]
